A biochemical reaction

Equation
Acyl-CoA + NADP+ <=> 2,3-Dehydroacyl-CoA + NADPH + H+

Compounds
NADPH (C00005, C21H30N7O17P3)
NADP+ (C00006, C21H29N7O17P3)
Acyl-CoA (C00040, C22H35N7O17P3SR)
H+ (C00080, H)
2,3-Dehydroacyl-CoA (C00605, C24H37N7O17P3SR)

Substrate-product pairs
NADPH / NADP+ (RC00001)

Pathways
Fatty acid elongation (map00062)

The reaction described above: acyl-CoA:NADP+ 2-oxidoreductase
KEGG reaction R00385

Enzymes
acyl-CoA dehydrogenase (NADP+) (EC 1.3.1.8)

Comment
general reaction

Cross-references
RHEA: 22463
